A KEGG ortholog group

Reactions catalysed
* 3',5'-Cyclic AMP + H2O <=> AMP (R00191)

Pathways
* Purine metabolism (map00230)
* Metabolic pathways (map01100)
* Cortisol synthesis and secretion (map04927)
* Cushing syndrome (map04934)
* Morphine addiction (map05032)

Diseases
* Pigmented micronodular adrenocortical disease (H00260)
* Cushing syndrome (H01431)
* Autosomal dominant striatal degeneration (H01570)

Functional classification
* Enzymes > 3. Hydrolases > 3.1  Acting on ester bonds > 3.1.4  Phosphoric-diester hydrolases > 3.1.4.53  3',5'-cyclic-AMP phosphodiesterase

This ortholog is high affinity cAMP-specific and IBMX-insensitive 3',5'-cyclic phosphodiesterase 8.
KEGG ortholog K18437
Symbol: PDE8
EC: 3.1.4.53

Genes in model organisms
* Homo sapiens (human): PDE8A, PDE8B
* Mus musculus (house mouse): Pde8a, Pde8b
* Drosophila melanogaster (fruit fly): Pde8
* Caenorhabditis elegans (nematode): pde-6
* Rattus norvegicus (rat): Pde8a, Pde8b
* Danio rerio (zebrafish): pde8b, pde8a

Cross-references
* GO: 0004115

References
* Omori K and Kotera J. Overview of PDEs and their regulation. Circ Res 100:309-27 (2007) doi:10.1161/01.RES.0000256354.95791.f1
* Fisher DA et al. Isolation and characterization of PDE8A, a novel human cAMP-specific phosphodiesterase. Biochem Biophys Res Commun 246:570-7 (1998) PMID:9618252
